Possible Homo sapiens genes, matched automatically to the figure's text: GSDMD, GZMA, GSDMB, GZMB, GSDME, GSDMC
Possible Mus musculus genes, matched automatically to the figure's text: Gsdmd, H20, Gzma, Gzmb, Gsdme, Gsdmc

Caption: Schematic diagram of pyroptosis pathways. The process of cell pyroptosis can be divided into 2 broad steps: GSDM activation and pyroptotic cell death. The first step includes several routes for active GSDMs to form nonselective pores in the plasma membrane and lead to cell death. (A) Canonical pathway. In the canonical pathway, upstream stimulation signals lead to inflammasome formation and activation of caspase-1. Activated caspase-1 cleaves GSDMD and pro-IL-1β and pro-IL-18, thus leading to the pore-forming activity of the GSDMD-NT and the activation of IL-1β and IL-18. GSDMD-NT forms nonselective pores in the plasma membrane; initiates cell swelling with large bubbles, rupture, and the release of cell contents; and subsequently leads to cell death. (B) Non-canonical pathway. Caspase-4/5/11 directly recognizes LPS through the CARD domain, thus triggering oligomerization and activating proteolytic activity. Activated caspase-4/5/11 cleaves GSDMD and results in pyroptosis. The IL-1β/18 exudation relies on the activation of the canonical pathway. (C) Recent reports have suggested that Gzm A and Gzm B also induce pyroptosis through cleavage of GSDME or GSDMB. (D) Other pathways. Some molecules in apoptosis, such as caspase-3 and caspase-8, have also been shown to be involved in pyroptosis. GSDME is the substrate for caspase-3 when it induces pyroptosis, and caspase-8 cleaves GSDMD and GSDMB. Caspase-3 also decreases pyroptosis by cleaving GSDMD at ASP87, thereby eliminating pore formation. In hypoxia, nuclear PD-L1 (nPD-L1) enhances the transcription of the GSDMC gene and directly regulates the caspase-8/GSDMC pyroptosis pathway. Remarkably, the ESCRT machinery may be involved in repairing membrane damage caused by GSDM activation.
Paper: Eliciting pyroptosis to fuel cancer immunotherapy: mechanisms and strategies. Wuyin Wang, et al. Cancer Biol Med. 2022 Jul 15;19(7):948-964. PMC9334758, F2
Pathway figure: Eliciting pyroptosis to fuel cancer immunotherapy: mechanisms and strategies
